Pathway: D-glycero-D-manno-heptose 7-phosphate biosynthesis
Organism: Histophilus somni (strain 2336) (Haemophilus somnus)

Class: Carbohydrate biosynthesis

Sub-pathway: D-glycero-alpha-D-manno-heptose 7-phosphate and D-glycero-beta-D-manno-heptose 7-phosphate from sedoheptulose 7-phosphate
Step 1 of 1: Phosphoheptose isomerase, gene gmhA (HSM_0840), UniProt B0USS3, EC 5.3.1.28
  2 D-sedoheptulose 7-phosphate = D-glycero-alpha-D-manno-heptose 7-phosphate + D-glycero-beta-D-manno-heptose 7-phosphate [RHEA:27489]
  Cofactors: Zn(2+)
  Location: Cytoplasm
  Function: Catalyzes the isomerization of sedoheptulose 7-phosphate in D-glycero-D-manno-heptose 7-phosphate.
  Evidence for the pathway: by sequence model
